Mdn1: innate immunity interactions
Curated in InnateDB. Organism: Mus musculus.

- Complex of 291 interactors (physical association; G3bp1 rna, Mug1 rna, Sepsecs rna, Kif24 rna, Rtn3 rna, Tmem210 rna, Bpifb5 rna, Bcas1 rna, Mamld1 rna, 4933411K16Rik rna, Mfge8 rna, Tead3 rna, Cope rna, P4htm rna, Dnttip1 rna, Rab11fip2 rna, Dnajc10 rna, Src rna, Fbxo28 rna, Fstl4 rna, Mrpl15 rna, Zc3h10 rna, Mob3b rna, Mt4 rna, Bdkrb1 rna, Hmox1 rna, 6030452D12Rik rna, Ubr3 rna, Ikbke rna, Ctnna1 rna, Dcaf7 rna, Kndc1 rna, Camk1g rna, Dcaf5 rna, Hira rna, Ranbp2 rna, Kpnb1 rna, Mink1 rna, BC025446 rna, 1700019G17Rik rna, Ddx17 rna, Taar9 rna, Pgf rna, Mapk8ip2 rna, Rps2 rna, Slc25a4 rna, Chid1 rna, Slc25a1 rna, Pycrl rna, Tmprss3 rna, Gm6460 rna, Draxin rna, Tnxb rna, Fus rna, Rangap1 rna, Stk17b rna, Gtpbp6 rna, Fgfr4 rna, Miox rna, 2310061C15Rik rna, Tnrc6c rna, Nlrc5 rna, Epn1 rna, Dlst rna, Neu1 rna, Asb13 rna, Rere rna, Luc7l2 rna, Srsf1 rna, Ccnc rna, Ebf4 rna, Chd4 rna, Mknk2 rna, Hadh rna, Scarf2 rna, 2310036O22Rik rna, Acsf2 rna, Cxcr4 rna, Ddi2 rna, Mtch2 rna, Zfp692 rna, Ifngr2 rna, March6 rna, Rundc3a rna, Snhg3 rna, Kpna2 rna, Sox15 rna, BC005537 rna, Hdac10 rna, Pcsk7 rna, Npm3 rna, Pfkl rna, Gabarap rna, Serpina10 rna, Ddx51 rna, Sdk2 rna, Csnk1g2 rna, Pi4ka rna, Rnf115 rna, Sumo3 rna, Gnpat rna, Masp2 rna, Tbrg4 rna, Vamp2 rna, Sdf2l1 rna, Alg9 rna, Cth rna, Parvg rna, Tssk5 rna, Sh3rf1 rna, Zranb2 rna, Sec24c rna, Recql5 rna, Psmd6 rna, Parl rna, Rsl24d1 rna, Rnf5 rna, Mdn1 rna, Rab4b rna, Rexo1 rna, Thumpd3 rna, Atp13a2 rna, Pou2af1 rna, Timm23 rna, Chd3 rna, Tmbim6 rna, Ifrd2 rna, Srsf5 rna, Gnas rna, Smg5 rna, Hnrnpab rna, Mal rna, Pex19 rna, Srpr rna, Rnf4 rna, Olfr1163 rna, Traf2 rna, Bap1 rna, Aspa rna, Shisa5 rna, Acaca rna, Ddx50 rna, Olfr684 rna, Rbx1 rna, Coq6 rna, Dtnb rna, Eif4g1 rna, Morc2a rna, Opn5 rna, Anapc2 rna, Lrrc33 rna, Rabggtb rna, Pdia6 rna, Tcf3 rna, Glt8d1 rna, Wdr61 rna, Inhbb rna, Adnp2 rna, Ilf3 rna, Ubp1 rna, Ranbp3 rna, R3hdm1 rna, Mcm7 rna, Xrn2 rna, Hiat1 rna, Mcm4 rna, Pa2g4 rna, P2rx4 rna, Dand5 rna, Slc29a1 rna, Elovl1 rna, Ccna2 rna, Rbm38 rna, Dtymk rna, Appbp2 rna, ORF61 rna, Mef2d rna, Mkrn1 rna, Tkt rna, Ddx49 rna, Dgkz rna, Amy1 rna, Nat10 rna, Ankzf1 rna, Cabin1 rna, Ptp4a2 rna, Lactb2 rna, Pml rna, Imp3 rna, Polr2d rna, Bst2 rna, Emd rna, 2010204K13Rik rna, D4Wsu53e rna, Lrrc71 rna, Rcl1 rna, Arhgap23 rna, Ahcy rna, Bhlhe40 rna, Cyb5r1 rna, Bag3 rna, Ivns1abp rna, Lphn1 rna, Ak2 rna, Spcs3 rna, Tug1 rna, Nedd8 rna, B4galt1 rna, Pitpnm2 rna, 2410001C21Rik rna, Actc1 rna, Rasal1 rna, Rnf123 rna, TDPOZ1 rna, 1300001I01Rik rna, Xrcc6bp1 rna, Rer1 rna, Cyb5b rna, Pcnp rna, Stmn1 rna, Nup62 rna, Gna11 rna, Ncapd2 rna, Dpp7 rna, Vipas39 rna, Arfgap1 rna, Cd72 rna, Mll2 rna, Klhdc2 rna, Mll3 rna, Rmnd1 rna, 2810008D09Rik rna, Wdr77 rna, Slc35c2 rna, Tlk2 rna, Pdcd6 rna, Irf3 rna, Rgl2 rna, Rrnad1 rna, Clk1 rna, BC005624 rna, Zcchc17 rna, Fermt3 rna, Dync1li1 rna, Ing4 rna, Ace rna, Mettl22 rna, Tef rna, Dnaja3 rna, Pafah1b3 rna, Pdcd11 rna, Atp2a1 rna, Sall1 rna, Ctsa rna, Atg4d rna, Rbm6 rna, Slc25a12 rna, Psmb7 rna, Dctn2 rna, Ino80 rna, Chtop rna, Fbxl3 rna, Bmi1 rna, Csnk1d rna, Arl1 rna, Clcn4-2 rna, Tuba3a rna, Oxct1 rna, Trim25 rna, Tbc1d23 rna, Pnp rna, Mbtd1 rna, Trim11 rna, Akt3 rna, Kif1c rna, Prpsap1 rna, Smap2 rna, Larp1 rna, Olfr456 rna, Supt4h1 rna, Spata2 rna, Uhrf1bp1l rna, Sae1 rna). rna immunoprecipitation, B cell, spleen, PMID 23553835